scutellarein tetramethyl ether
Mus musculus, Comparative Toxicogenomics Database, MeSH C583906

Interactions in context:
- scutellarein tetramethyl ether inhibits the reaction [Lipopolysaccharides results in increased phosphorylation of CHUK protein] (PMID 23535395)
- scutellarein tetramethyl ether inhibits the reaction [Lipopolysaccharides results in increased phosphorylation of IKBKB protein] (PMID 23535395)
- scutellarein tetramethyl ether inhibits the reaction [Lipopolysaccharides results in increased expression of IL6 mRNA] (PMID 23535395)
- scutellarein tetramethyl ether inhibits the reaction [Lipopolysaccharides results in increased phosphorylation of NFKBIA protein] (PMID 23535395)
- scutellarein tetramethyl ether inhibits the reaction [Lipopolysaccharides results in increased expression of NOS2 mRNA] (PMID 23535395)
- scutellarein tetramethyl ether inhibits the reaction [Lipopolysaccharides results in increased expression of NOS2 protein] (PMID 23535395)
- scutellarein tetramethyl ether inhibits the reaction [Lipopolysaccharides results in increased expression of PTGS2 mRNA] (PMID 23535395)
- scutellarein tetramethyl ether inhibits the reaction [Lipopolysaccharides results in increased expression of PTGS2 protein] (PMID 23535395)
- scutellarein tetramethyl ether inhibits the reaction [Lipopolysaccharides results in increased localization of and results in increased activity of RELA protein] (PMID 23535395)
- scutellarein tetramethyl ether inhibits the reaction [Lipopolysaccharides results in increased expression of TNF mRNA] (PMID 23535395)

Effects on cell and tissue processes:
- scutellarein tetramethyl ether inhibits the reaction [[Lipopolysaccharides results in increased nitric oxide production involved in inflammatory response] which results in increased abundance of Nitric Oxide], in RAW 264.7 Cells (PMID 23535395)
- scutellarein tetramethyl ether inhibits the reaction [Lipopolysaccharides results in increased positive regulation of I-kappaB kinase/NF-kappaB signaling], in RAW 264.7 Cells (PMID 23535395)
- scutellarein tetramethyl ether inhibits the reaction [[Lipopolysaccharides results in increased prostaglandin production involved in inflammatory response] which results in increased abundance of Dinoprostone], in RAW 264.7 Cells (PMID 23535395)
